indole-3-acetaldehyde reductase (NADH)
Rhea reaction RHEA:14873

Enzyme classification: EC 1.1.1.190, indole-3-acetaldehyde reductase (NADH)
Equation: indole-3-ethanol + NAD(+) = indole-3-acetaldehyde + NADH + H(+)
Left side:
- indole-3-ethanol [tryptophol]: CHEBI:17890; formula C10H11NO, charge 0; SMILES OCCc1c[nH]c2ccccc12
- NAD(+) [NAD(1−)]: CHEBI:57540; formula C21H26N7O14P2, charge -1; SMILES NC(=O)c1ccc[n+]([C@@H]2O[C@H](COP(=O)([O-])OP(=O)([O-])OC[C@H]3O[C@@H](n4cnc5c(N)ncnc54)[C@H](O)[C@@H]3O)[C@@H](O)[C@H]2O)c1
Right side:
- indole-3-acetaldehyde [indol-3-ylacetaldehyde]: CHEBI:18086; formula C10H9NO, charge 0; SMILES O=CCc1c[nH]c2ccccc12
- NADH [NADH(2−)]: CHEBI:57945; formula C21H27N7O14P2, charge -2; SMILES NC(=O)C1=CN([C@@H]2O[C@H](COP(=O)([O-])OP(=O)([O-])OC[C@H]3O[C@@H](n4cnc5c(N)ncnc54)[C@H](O)[C@@H]3O)[C@@H](O)[C@H]2O)C=CC1
- H(+) [hydron]: CHEBI:15378; formula H, charge 1; SMILES [H+]
Reaction SMILES (left to right): OCCC1=CN/C2=C\C=C/C=C\12.NC(=O)C1=CC=C[N+]([C@@H]2O[C@H](COP(=O)([O-])OP(=O)([O-])OC[C@H]3O[C@@H](N4C=NC5=C4N=CN=C5N)[C@H](O)[C@@H]3O)[C@@H](O)[C@H]2O)=C1>>[H]C(=O)CC1=CNC2=C1C=CC=C2.NC(=O)C1=CN([C@@H]2O[C@H](COP(=O)([O-])OP(=O)([O-])OC[C@H]3O[C@@H](N4C=NC5=C4N=CN=C5N)[C@H](O)[C@@H]3O)[C@@H](O)[C@H]2O)C=CC1.[H+]
Status: approved, chemically balanced.
Gene Ontology function: GO:0047018 indole-3-acetaldehyde reductase (NADH) activity
Cross-references: MetaCyc 1.1.1.190-RXN; KEGG R02679
Specific form of: a primary alcohol + NAD(+) = an aldehyde + NADH + H(+) (RHEA:10736)

Enzymes curated in Swiss-Prot (1 proteins, 1 organisms):
- Schizosaccharomyces pombe (strain 972 / ATCC 24843) (Fission yeast): SPAC19G12.09, NAD/NADP-dependent indole-3-acetaldehyde reductase (O13848; experimental; PMID:16813561)

Literature: PMID:16661122
